microRNA: hsa-miR-548ap-3p
Species: Mus musculus
Database: miRTarBase
Content: experimentally tested microRNA to target interactions; genes are those of the organism named

Weak evidence from HITS-CLIP聽, PMID 24038734 (2):
- Vma22 (vacuolar ATPase assembly factor VMA22)
- Slc30a3 (solute carrier family 30 (zinc transporter), member 3)
